Relations of Homo sapiens CSTL1 in Comparative Toxicogenomics Database, through Pathway Commons
Gene-to-gene relations here were derived automatically, often by joining two papers through a shared chemical. They need not mean that one gene acts on the other.

CSTL1 is affected by Arsenic Trioxide [PMID 20458559]; CGP 52608 [PMID 28238834]; aflatoxin B1 [PMID 27153756]; benzo[a]pyrene [PMID 27901495]; cadmium atom [PMID 24376830]; perfluorononanoic acid [PMID 25812627]; perfluorooctane-1-sulfonic acid [PMID 25812627]; perfluorooctanoic acid [PMID 25812627].
CSTL1 is in a complex with RORA.